orfamide B biosynthetic gene cluster from Pseudomonas sp. CMR12a (MIBiG BGC0000398)

Organism: Pseudomonas sp. CMR12a (NCBI taxon 658629)
Biosynthetic class: NRPS, Type I (thioesterases ofaC)
Locus: JQ309921.1. Evidence linking the locus to the compound: Knock-out studies
Annotation: completeness complete, quality questionable.

orfamide A and B possess a 3-OH-tetradecanoic acid lipid moiety, while orfamide C possesses 3-OH dodecanoic acid

Compounds
- orfamide B: C63H112N10O17, 1280.8207 Da; SMILES CCCCCCCCCCCC(O)CC(=O)NC(CC(C)C)C(=O)NC(CCC(O)=O)C(=O)NC1C(C)OC(=O)C(NC(=O)C(CO)NC(=O)C(CC(C)C)NC(=O)C(CC(C)C)NC(=O)C(CO)NC(=O)C(CC(C)C)NC(=O)C(NC1=O)C(C)C)C(C)C; bioactivity: antifungal, insecticidal, surfactant; database ids npatlas:NPA02140

Assembly line
Module A1 on ofaA (NRPS type1): condensation (Starter) - adenylation selecting leucine [Structure-based inference]
Module A2 on ofaA (NRPS type1): condensation (LCL) - adenylation selecting glutamic acid [Structure-based inference]
Module B1 on ofaB (NRPS type1): condensation (Dual) - adenylation selecting threonine [Structure-based inference]
Module B2 on ofaB (NRPS type1): condensation (Dual) - adenylation selecting valine [Structure-based inference]
Module B3 on ofaB (NRPS type1): condensation (Dual) - adenylation selecting leucine [Structure-based inference]
Module B4 on ofaB (NRPS type1): condensation (Dual) - adenylation selecting serine [Structure-based inference]
Module C3 on ofaC (NRPS type1): condensation (DCL) - adenylation selecting serine [Structure-based inference]
Module C2 on ofaC (NRPS type1): condensation (LCL) - adenylation selecting leucine [Structure-based inference]
Module C1 on ofaC (NRPS type1): condensation (Dual) - adenylation selecting leucine [Structure-based inference]
Module C4 on ofaC (NRPS type1): condensation (Dual) - adenylation selecting valine [Structure-based inference]

Genes, in cluster order
- AFH75326.1: putative acetyltransferase
- AFH75327.1: LuxR family transcriptional regulator. role: regulation (shown by knock-out)
- ofaA (AFH75328.1): nonribosomal peptide synthetase. role: scaffold biosynthesis (shown by knock-out); domain order Condensation_Starter - AMP-binding - PCP - Condensation_Dual - AMP-binding - PCP
- ofaB (AFH75329.1): nonribosomal peptide synthetase. role: scaffold biosynthesis (shown by knock-out); domain order Condensation_Dual - AMP-binding - PCP - Condensation_Dual - AMP-binding - PCP - Condensation_Dual - AMP-binding - PCP - Condensation_Dual - AMP-binding - PCP
- ofaC (AFH75330.1): nonribosomal peptide synthetase. role: scaffold biosynthesis (shown by knock-out); domain order Condensation_Dual - AMP-binding - PCP - Condensation_LCL - AMP-binding - PCP - Condensation_LCL - AMP-binding - PCP - Condensation_Dual - AMP-binding - PCP - Thioesterase - Thioesterase
- macA (AFH75331.1): macrolide-specific efflux protein. role: transport (shown by knock-out)
- macB (AFH75332.1): macrolide export ATP-binding/permease protein MacB. role: transport (shown by knock-out)
- AFH75333.1: LuxR family transcriptional regulator. role: regulation (shown by knock-out)
- AFH75334.1: glyoxalase family protein
- AFH75335.1: heme biosynthesis protein. predicted role: biosynthetic, additional; domains PF04055, TIGR04085, SPASM

References: PMID 24673852